ModelSEED biochemistry: compounds

N-Ac-L-methionyl-L-threonyl-Protein (cpd36288): formula C11H19N2O4RS, charge 0; SMILES *C(=O)[C@@H](NC(=O)[C@H](CCSC)NC(C)=O)[C@@H](C)O; synonyms Ac-Met-Thr residue; N-acetylmethionylthreonyl residue; N-terminal N(alpha)-acetyl-L-methionyl-L-threonine residue; a [protein]-N-terminal-Nalpha-acetyl-L-methionyl-L-threonine; an N-terminal Nalpha-acetyl-L-methionyl-L-threonyl-[protein]; MetaCyc N-Ac-L-methionyl-L-threonyl-Protein; ChEBI 133404
Xaa-Pro-Dipeptidyl-Peptidase-Substrates (cpd36291): formula C9H13N3O3R3, charge 1; SMILES *C(=O)[C@H](*)NC(=O)[C@@H]1CCCN1C(=O)[C@H](*)[NH3+]; synonyms a Xaa-Pro dipeptidyl-peptidase substrate; MetaCyc Xaa-Pro-Dipeptidyl-Peptidase-Substrates; reaction: H2O + Xaa-Pro-Dipeptidyl-Peptidase-Substrates <=> N-Terminal amino acid + Dipeptides-With-Proline-Carboxy (rxn45424)
5-P-purine-mRNAs (cpd36296): formula C5H7O10P2R2, charge -3; SMILES *OP(=O)([O-])O[C@H]1[C@@H](O)[C@H](*)O[C@@H]1COP(=O)([O-])[O-]; synonyms a 5'-(N7-methyl 5'-triphosphoguanosine )-[mRNA]; a 5'-phosphopurine-[mRNA]; a 7-methylguanosine 5'-triphospho-5'-[mRNA]; an m7G(5')pppR-[mRNA]; guanine7-methylated mRNA; m7G5'ppp5'R-[mRNA]; MetaCyc 5-P-purine-mRNAs; reaction: H2O + m7G5-pppR-mRNAs <=> 2 H+ + 7-Methylguanosine 5'-diphosphate + 5-P-purine-mRNAs (rxn42345)
Apo-FeFe-hydrogenase-Subunits (cpd36297): synonyms an apo-[FeFe] hydrogenase subunit; an apo-iron hydrogenase subunit; MetaCyc Apo-FeFe-hydrogenase-Subunits; reaction: Apo-FeFe-hydrogenase-Subunits <=> Active-FeFe-hydrogenase-Subunits (rxn45855)
Type-6-H-Antigen (cpd36298): formula C18H31O15R, charge 0; SMILES *O[C@@H]1O[C@H](CO)[C@@H](O[C@@H]2O[C@H](CO)[C@H](O)[C@H](O)[C@H]2O[C@@H]2O[C@@H](C)[C@@H](O)[C@@H](O)[C@@H]2O)[C@H](O)[C@H]1O; synonyms alpha-L-fucosyl-(1,2)-beta-D-galactosyl-(1,4)-beta-D-glucosyl-(1->protein]; alphaFuc-(1,2)-betaGal-(1->4)-betaGlc-(1->R); an H type 6 histo-blood group antigen; MetaCyc Type-6-H-Antigen; reaction: D-Galactosyl-1,4-beta-D-glucosyl-R + GDP-beta-L-fucose <=> GDP + H+ + Type-6-H-Antigen (rxn44512)
3alpha-hydroxysteroyl-CoA (cpd36300): formula C45H70N7O18P3S, charge -4; SMILES C[C@H](CCC(=O)SCCNC(=O)CCNC(=O)[C@H](O)C(C)(C)COP(=O)([O-])OP(=O)([O-])OC[C@H]1O[C@@H](n2cnc3c(N)ncnc32)[C@H](O)[C@@H]1OP(=O)([O-])[O-])C1CCC2C3CCC4C[C@H](O)CCC4(C)C3CCC21C; InChIKey MHVCMYOMCROIEL-UYHMZKSOSA-J; synonyms a 3alpha-hydroxy bile acid CoA ester; MetaCyc 3alpha-hydroxysteroyl-CoA; reaction: NAD + 3alpha-hydroxysteroyl-CoA <=> NADH + H+ + 3-Oxosteroyl-CoA (rxn48363)
Peptide-with-internal-glycine (cpd36302): formula C6H8N3O3R4, charge 1; SMILES *[NH2+][C@@H](*)C(=O)NCC(=O)N[C@@H](*)C(*)=O; synonyms a peptide with an internal glycine; MetaCyc Peptide-with-internal-glycine; reaction: H2O + Peptide-with-internal-glycine <=> N-Terminal amino acid + Peptide-with-C-terminal-Glycine (rxn41944)
N-terminal-N-Ac-L-Serine (cpd36303): formula C5H8NO3R, charge 0; SMILES *C(=O)[C@H](CO)NC(C)=O; synonyms N-terminal N(alpha)-acetyl-L-serine residue; a [protein] N-terminal Nalpha-acetyl-L-serine; an N-terminal Nalpha-acetyl-L-seryl-[protein]; MetaCyc N-terminal-N-Ac-L-Serine; ChEBI 83690; reaction: Acetyl-CoA + N-terminal-L-Serine <=> CoA + H+ + N-terminal-N-Ac-L-Serine (rxn40516)
Carboxypeptidase-A2-Substrates (cpd36305): formula C4H5N2O3R3, charge 0; SMILES *[NH2+][C@@H](*)C(=O)N[C@@H](*)C(=O)[O-]; synonyms a carboxypeptidase A2 substrate; MetaCyc Carboxypeptidase-A2-Substrates; reaction: H2O + Carboxypeptidase-A2-Substrates <=> Aromatic-Amino-Acids + Peptides-holder (rxn47420)
Lyso-Form-Lipoprotein-Cysteine (cpd36306): formula C8H10NO5R3S, charge 0; SMILES *C(=O)N[C@@H](CSC[C@@H](O)COC(*)=O)C(*)=O; synonyms a [lyso-form lipoprotein] L-cysteine; an N-acyl-[lipoprotein]-(S-acylglyceryl)-L-cysteine; MetaCyc Lyso-Form-Lipoprotein-Cysteine; reaction: Diacylglycerol-Prolipoproteins <=> H+ + Lyso-Form-Lipoprotein-Cysteine (rxn48072)
Anthocyanidin-cinnamoyl-glucosides (cpd36309): formula C30H18O9R9, charge 1; SMILES *c1c(*)c(*)c(-c2[o+]c3c(*)c(*)c(*)c(*)c3cc2O[C@@H]2O[C@H](COC(=O)/C=C/c3ccc(O)cc3)[C@@H](O)[C@H](O)[C@H]2O)c(*)c1*; synonyms an anthocyanidin-3-O-[6-O-(hydroxycinnamoyl)-beta-D-glucoside]; MetaCyc Anthocyanidin-cinnamoyl-glucosides; reaction: 4-Coumaroyl-CoA + Anthocyanidin-3-O-beta-D-glucosides <=> CoA + Anthocyanidin-cinnamoyl-glucosides (rxn47301)
CPD-18651 (cpd36312): formula C76H144O5R4, charge 0; SMILES *CCCCCCCCCCCCCCC[C@H](C[C@@H](CCCC[C@H](C)C(=O)C*)OC(=O)[C@H](C)C[C@H](C)C[C@H](C)C[C@H](C)CCCCCCCCCCCCC*)OC(=O)[C@H](C)C[C@H](C)C[C@H](C)C[C@H](C)CCCCCCCCCCCCC*; synonyms DIM B; a dimycocerosyl phthiodiolone; MetaCyc CPD-18651; reaction: Phthiodiolones + 2 Tetramethylated-mycocerosyl-MAS <=> 2 ACP + CPD-18651 (rxn45683)
Threonyl-PmsG (cpd36313): formula C18H34N4O10PR2S, charge 1; SMILES *[NH2+][C@@H](COP(=O)([O-])OCC(C)(C)[C@@H](O)C(=O)NCCC(=O)NCCSC(=O)[C@@H]([NH3+])[C@@H](C)O)C(*)=O; synonyms O-[S-(L-threonyl)pantetheine-4'-phosphoryl]-L-serine residue; an L-threonyl-[PmsG non-ribosomal peptide synthase]; MetaCyc Threonyl-PmsG; ChEBI 144927; reaction: Threonyl-PmsG + S-salicyl-PmsE <=> H+ + ACP + Salicyl-threonyl-PmsG (rxn43667)
Protein-With-N-Terminal-L-Amino-Acid (cpd36317): formula C4H6N2O2R3, charge 1; SMILES *C(=O)[C@H](*)NC(=O)[C@H](*)[NH3+]; synonyms a peptide with an N-terminal L-amino acid; MetaCyc Protein-With-N-Terminal-L-Amino-Acid; reaction: H2O + Protein-With-N-Terminal-L-Amino-Acid <=> N-Terminal amino acid + Amino-Acids-20 (rxn45043)
Protein-5-hydroxy-L-lysine (cpd36318): formula C6H14N2O2R2, charge 2; SMILES *[NH2+][C@@H](CCC(O)C[NH3+])C(*)=O; synonyms a [protein]-5-hydroxy-L-lysine; MetaCyc Protein-5-hydroxy-L-lysine; reaction: H2O + O2 + Protein-5-hydroxy-L-lysine <=> NH3 + H2O2 + Protein-2-amino-5-hydroxy-6-oxohexanoate (rxn45583)
Pyrimidine-ribonucleotides (cpd36322): synonyms a pyrimidine ribonucleotide; MetaCyc Pyrimidine-ribonucleotides; reaction: H2O + Pyrimidine-ribonucleotides <=> ribose-5-phosphate + Pyrimidine-Bases (rxn44827)
Tripeptidyl-Peptidase-I-Substrates (cpd36323): formula C8H10N4O5R5, charge 1; SMILES *OC(=O)[C@H](*)NC(=O)[C@H](*)NC(=O)[C@H](*)NC(=O)[C@H](*)[NH3+]; synonyms a tripeptidyl-peptidase I substrate; MetaCyc Tripeptidyl-Peptidase-I-Substrates; reaction: H2O + Tripeptidyl-Peptidase-I-Substrates <=> H+ + TRIPEPTIDES + Peptides-holder (rxn42690)
L-methionyl-L-tyrosinyl-Protein (cpd36326): formula C14H20N2O3RS, charge 1; SMILES *C(=O)[C@H](Cc1ccc(O)cc1)NC(=O)[C@@H]([NH3+])CCSC; synonyms Met-Tyr(1+) residue; N-terminal L-methionyl-L-tyrosine residue; an N-terminal-L-methionyl-L-tyrosyl-[protein]; methionyltyrosyl(1+) residue; MetaCyc L-methionyl-L-tyrosinyl-Protein; ChEBI 133385; reaction: Acetyl-CoA + L-methionyl-L-tyrosinyl-Protein <=> CoA + H+ (rxn46703)
sLea-Antigen (cpd36328): formula C31H50N2O23R, charge -1; SMILES *O[C@@H]1O[C@H](CO)[C@@H](O[C@@H]2O[C@@H](C)[C@@H](O)[C@@H](O)[C@@H]2O)[C@H](O[C@@H]2O[C@H](CO)[C@H](O)[C@H](O[C@@]3(C(=O)[O-])C[C@H](O)[C@@H](NC(C)=O)[C@H]([C@H](O)[C@H](O)CO)O3)[C@H]2O)[C@H]1NC(C)=O; synonyms a histo-blood group sialyl Lewis a epitope; a sialyl-Lewis a epitope; alphaNeuNAc-(2->3)-betaGal-(1->3)-[alphaFuc-(1->4]-betaGlcNAc-[protein]; an sLea antigen; MetaCyc sLea-Antigen; reaction: GDP-beta-L-fucose + aNeuAc-23-bGal-13-bGlcNAC-R <=> GDP + H+ + sLea-Antigen (rxn45374)
Dolichyl-beta-GlcNAc-P (cpd36330): formula C88H145NO9P, charge -1; SMILES CC(=O)N[C@H]1[C@@H](OP(=O)([O-])OCCC(C)CC/C=C(/C)CC/C=C(/C)CC/C=C(/C)CC/C=C(/C)CC/C=C(/C)CC/C=C(/C)CC/C=C(/C)CC/C=C(/C)CC/C=C(/C)CC/C=C(/C)CC/C=C(/C)CC/C=C(/C)CC/C=C(\C)CC/C=C(\C)CCC=C(C)C)O[C@H](CO)[C@@H](O)[C@@H]1O; InChIKey ATOBWBNUSYVSCZ-VVMSOZENSA-M; synonyms a dolichyl N-acetyl-alpha-D-glucosaminyl phosphate; MetaCyc Dolichyl-alpha-GlcNAc-P, Dolichyl-beta-GlcNAc-P; reaction: UDP-N-acetylglucosamine + DOLICHOLP <=> UDP + Dolichyl-beta-GlcNAc-P (rxn45664)
Pseudomonic-Acids (cpd36331): formula C26H42O8R2, charge -1; SMILES *[C@]1(CC2*C2[C@@H](C)[C@H](C)O)CO[C@@H](C/C(C)=C/C(=O)OCCCCCCCCC(=O)[O-])[C@H](O)[C@@H]1O; synonyms a pseudomonate; a pseudomonic acid; MetaCyc Pseudomonic-Acids; reaction: ATP + CoA + Pseudomonic-Acids <=> PPi + AMP + Pseudomonoyl-CoAs (rxn45525)
Non-branched-alkenes (cpd36334): formula C2H2R2, charge 0; SMILES */C=C\*; synonyms a cis-alkene; MetaCyc Non-branched-alkenes; ChEBI 139021; reaction: CPD-19854 <=> CO2 + Non-branched-alkenes (rxn44209)
6-O-sulfate-cellulose (cpd36336): formula C24H38O25R2S2, charge -2; SMILES *[C@H]1[C@H](O)[C@@H](O)[C@H](O[C@H]2[C@H](O)[C@@H](O)[C@H](O[C@H]3[C@H](O)[C@@H](O)[C@H](O[C@H]4[C@H](O)[C@@H](O)[C@H](*)O[C@@H]4CO)O[C@@H]3COS(=O)(=O)[O-])O[C@@H]2CO)O[C@@H]1COS(=O)(=O)[O-]; synonyms 6-O-sulfate cellulose; MetaCyc 6-O-sulfate-cellulose; reaction: 2 H2O + CPD-13005 <=> 2 Sulfate + 2 H+ + 6-O-sulfate-cellulose (rxn42875)
Myosin-Actin (cpd36337): synonyms a myosin-actin complex; MetaCyc Myosin-Actin
Activated-choline-trimethylamine-lyase (cpd36339): synonyms an activated [choline trimethylamine-lyase]; MetaCyc Activated-choline-trimethylamine-lyase; reaction: S-Adenosyl-L-methionine + Choline-trimethylamine-lyase <=> L-Methionine + 5'-Deoxyadenosine + Activated-choline-trimethylamine-lyase (rxn41048)
Carboxyphthiodiolenones (cpd36340): formula C28H50O5R, charge -1; SMILES *CCCCCCCCCCCCCCC[C@@H](O)C[C@H](O)CCC/C=C(\C)C(=O)C(C)C(=O)[O-]; synonyms a carboxyphthiodiolenone; MetaCyc Carboxyphthiodiolenones; reaction: H+ + Carboxyphthiodiolenones <=> CO2 + Phthiodiolenone-A (rxn47462)
2-MT-N6-L-THR-carbamoyladenine37-tRNAs (cpd36344): formula C16H19N6O14P2R2S, charge -3; SMILES *OP(=O)([O-])OC[C@H]1O[C@@H](n2cnc3c(NC(=O)N[C@H](C(=O)[O-])[C@@H](C)O)nc(SC)nc32)[C@H](O)[C@@H]1OP(=O)([O-])O*; synonyms a 2-methylsulfanyl-N6-L-threonylcarbamoyladenine37 in tRNA; MetaCyc 2-MT-N6-L-THR-carbamoyladenine37-tRNAs; reaction: 2 S-Adenosyl-L-methionine + Donor-H2 + Sulfurated-Sulfur-Acceptors + N6-L-threonylcarbamoyladenine37-tRNAs <=> S-Adenosyl-homocysteine + L-Methionine + 2 H+ + 5'-Deoxyadenosine + Acceptor + Unsulfurated-Sulfur-Acceptors + 2-MT-N6-L-THR-carbamoyladenine37-tRNAs (rxn44273)
4Z-9Z-Octadec-4-9-dienoyl-acp (cpd36345): formula C29H48N2O8PRS, charge -2; SMILES *[NH2+][C@@H](COP(=O)([O-])OCC(C)(C)[C@@H](O)C(=O)NCCC(=O)NCCSC(=O)CC/C=C\CCC/C=C\CCCCCCCC)C(*)=O; synonyms a (4Z,9Z)-octadec-4,9-dienoyl-[acp]; a (4Z,9Z)-octadec-4,9-dienoyl-[acyl-carrier-protein]; MetaCyc 4Z-9Z-Octadec-4-9-dienoyl-acp; reaction: O2 + Oleoyl-ACPs + 2 Reduced-ferredoxins <=> 2 H2O + 2 Oxidized-ferredoxins + 4Z-9Z-Octadec-4-9-dienoyl-acp (rxn40638)
R-OR-S-2-HYDROXYPROPYL-COM (cpd36346): formula C5H11O4S2, charge -1; SMILES CC(O)CSCCS(=O)(=O)[O-]; InChIKey QWNJCCLFGYAGRK-UHFFFAOYSA-M; synonyms 2-hydroxypropyl-CoM; MetaCyc R-OR-S-2-HYDROXYPROPYL-COM; reaction: R-OR-S-2-HYDROXYPROPYL-COM <=> CoM + 12-EPOXYPROPANE (rxn43989)
L-methionyl-L-glutamyl-Protein (cpd36347): formula C10H17N2O4RS, charge 0; SMILES *C(=O)[C@H](CCC(=O)[O-])NC(=O)[C@@H]([NH3+])CCSC; synonyms Met-Glu zwitterionic residue; N-terminal L-methionyl-L-glutamate residue; an N-terminal-L-methionyl-L-glutamyl-[protein]; methionylglutamyl zwitterionic residue; MetaCyc L-methionyl-L-glutamyl-Protein; ChEBI 133359; reaction: Acetyl-CoA + L-methionyl-L-glutamyl-Protein <=> CoA + H+ (rxn42405)
epoxy-11-methyl-octadecadienoate-lipid (cpd36349): formula C19H31O2R, charge 0; SMILES *C(=O)CCCCCCCCc1oc(CCCCC)cc1C; synonyms a [glycerolipid]-10,13-epoxy-11-methyl-octadecadienoate; MetaCyc epoxy-11-methyl-octadecadienoate-lipid; reaction: O2 + Acceptor + E-11-methyl-12-octadec-12-enoate-lipid <=> H2O + Donor-H2 + epoxy-11-methyl-octadecadienoate-lipid (rxn44891)
Aminopeptidase-S-Substrates (cpd36351): formula C4H6N2O2R3, charge 1; SMILES *C(=O)[C@H](*)NC(=O)[C@H](*)[NH3+]; synonyms an aminopeptidase S substrate; MetaCyc Aminopeptidase-S-Substrates; reaction: H2O + Aminopeptidase-S-Substrates <=> N-Terminal amino acid + Amino-Acids-20 (rxn42290)